phospholipase
Organism: Homo sapiens
Source: OmniPath, functional category of intercellular communication
Parent category: secreted enzyme

Members (14):
- PLA1A, PLA2G10, PLA2G12A, PLA2G12B, PLA2G15, PLA2G1B, PLA2G2A, PLA2G2C, PLA2G2D, PLA2G2E, PLA2G2F, PLA2G3, PLA2G5, PLA2G7